Organism: Pseudomonas aeruginosa PAO1
Location: Cytoplasmic Membrane

Protein: probable type II secretion system protein (PA2676); also called hplS